TRNA-queuosine biosynthesis in Acaryochloris marina (strain MBIC 11017)

Class: tRNA modification

Member: S-adenosylmethionine:tRNA ribosyltransferase-isomerase, gene queA (AM1_4637), UniProt B0C0B9, EC 2.4.99.17
  7-aminomethyl-7-carbaguanosine(34) in tRNA + S-adenosyl-L-methionine = epoxyqueuosine(34) in tRNA + adenine + L-methionine + 2 H(+) [RHEA:32155]
  Location: Cytoplasm
  Function: Transfers and isomerizes the ribose moiety from AdoMet to the 7-aminomethyl group of 7-deazaguanine (preQ1-tRNA) to give epoxyqueuosine (oQ-tRNA).
  Evidence for the pathway: by sequence model
Member: NADPH-dependent 7-cyano-7-deazaguanine reductase, gene queF (AM1_4352), UniProt B0CDX9, EC 1.7.1.13
  7-aminomethyl-7-carbaguanine + 2 NADP(+) = 7-cyano-7-carbaguanine + 2 NADPH + 3 H(+) [RHEA:13409]
  Location: Cytoplasm
  Evidence for the pathway: by sequence model
